tuberculosinol biosynthesis (MetaCyc pathway)

2 reactions in ModelSEED biochemistry, ordered through shared intermediates.

1. Geranylgeranyl diphosphate => Halima-5(6),13-dien-15-yl diphosphate
  halima-5(6),13-dien-15-yl-diphosphate lyase (cyclizing), rxn16561; EC 5.5.1.16
2. H2O + Halima-5(6),13-dien-15-yl diphosphate => PPi + Tuberculosinol
  tuberculosinyl diphosphate diphosphohydrolase (tuberculosinol forming), rxn16669; EC 3.1.7.8

Classes: Secondary Metabolite Biosynthesis